DRD5P2 (Homo sapiens): relations recorded in Comparative Toxicogenomics Database

DRD5P2 is affected by N-Nitrosopyrrolidine [PMID 32234424]; aflatoxin B1 [PMID 32234424]; benzo[a]pyrene [PMID 32234424].